MNXR182309: RXN-8941.c.metaexp.NADP_NADPH

Reaction: gamma-L-glutamyl-isopropylamide + H(+) + O2 + NADPH = gamma-L-glutamyl-L-alaninol + NADP(+) + H2O
Mass and charge balanced.
Compounds:
- gamma-L-glutamyl-isopropylamide (MNXM13304; chebi:85420), C8H16N2O3, charge 0, SMILES CC(C)NC(=O)CC[C@H]([NH3+])C(=O)[O-]
- H(+) (MNXM1; mnx:PROTON), H, charge 1, SMILES [H+]
- O2 (MNXM735438; chebi:15379), O2, charge 0, SMILES O=O
- NADPH (MNXM738702; chebi:57783), C21H26N7O17P3, charge -4, SMILES NC(=O)C1=CN([C@@H]2O[C@H](COP(=O)([O-])OP(=O)([O-])OC[C@H]3O[C@@H](N4C=NC5=C4N=CN=C5N)[C@H](OP(=O)([O-])[O-])[C@@H]3O)[C@@H](O)[C@H]2O)C=CC1
- gamma-L-glutamyl-L-alaninol (MNXM13305; chebi:85421), C8H16N2O4, charge 0, SMILES C[C@@H](CO)NC(=O)CC[C@H]([NH3+])C(=O)[O-]
- NADP(+) (MNXM5; chebi:58349), C21H25N7O17P3, charge -3, SMILES NC(=O)C1=CC=C[N+]([C@@H]2O[C@H](COP(=O)([O-])OP(=O)([O-])OC[C@H]3O[C@@H](N4C=NC5=C4N=CN=C5N)[C@H](OP(=O)([O-])[O-])[C@@H]3O)[C@@H](O)[C@H]2O)=C1
- H2O (WATER; mnx:WATER), H2O, charge 0, SMILES [H]O[H]

The same reaction in each source database:
- ModelSEED rxn37378 (RXN-8941.c.metaexp.NADP_NADPH): NADPH + O2 + H+ + GIPA = H2O + NADP + GALO
